IMP biosynthesis via de novo pathway in Bifidobacterium animalis subsp. lactis (strain AD011)

Class: Purine metabolism

Sub-pathway: 5-amino-1-(5-phospho-D-ribosyl)imidazole from N(2)-formyl-N(1)-(5-phospho-D-ribosyl)glycinamide
Step 2 of 2: Phosphoribosylformylglycinamidine cyclo-ligase, gene purM (BLA_1127), UniProt B8DTT6, EC 6.3.3.1
  2-formamido-N(1)-(5-O-phospho-beta-D-ribosyl)acetamidine + ATP = 5-amino-1-(5-phospho-beta-D-ribosyl)imidazole + ADP + phosphate + H(+) [RHEA:23032]
  Location: Cytoplasm
  Evidence for the pathway: by sequence model

Sub-pathway: 5-amino-1-(5-phospho-D-ribosyl)imidazole-4-carboxamide from 5-amino-1-(5-phospho-D-ribosyl)imidazole-4-carboxylate
Step 1 of 2: Phosphoribosylaminoimidazole-succinocarboxamide synthase, gene purC (BLA_1141), UniProt B8DTV0, EC 6.3.2.6
  5-amino-1-(5-phospho-D-ribosyl)imidazole-4-carboxylate + L-aspartate + ATP = (2S)-2-[5-amino-1-(5-phospho-beta-D-ribosyl)imidazole-4-carboxamido]succinate + ADP + phosphate + 2 H(+) [RHEA:22628]
  Evidence for the pathway: by sequence model
